# Blzf1-Gorasp2-Rab2a complex
Organism: Rattus norvegicus
Source: CORUM 5.0

Subunits:
1. Blzf1
2. Gorasp2
3. Rab2a